Pathway: betaine biosynthesis via choline pathway
Organism: Pseudomonas putida (strain GB-1)

Class: Amine and polyamine biosynthesis

Sub-pathway: betaine aldehyde from choline (cytochrome c reductase route)
Step 1 of 1: Oxygen-dependent choline dehydrogenase, gene betA (PputGB1_5115), UniProt B0KN19, EC 1.1.99.1, 1.2.1.8
  choline + A = betaine aldehyde + AH2 [RHEA:17433]
  betaine aldehyde + NAD(+) + H2O = glycine betaine + NADH + 2 H(+) [RHEA:15305]
  Cofactors: FAD
  Evidence for the pathway: by sequence model

Sub-pathway: betaine from betaine aldehyde
Step 1 of 1: Betaine aldehyde dehydrogenase, gene betB (PputGB1_5114), UniProt B0KN18, EC 1.2.1.8
  betaine aldehyde + NAD(+) + H2O => glycine betaine + NADH + 2 H(+) [RHEA:15305]
  Cofactors: K(+)
  Evidence for the pathway: by sequence model
